Exploring Anti-Type 2 Diabetes Mellitus Mechanism of Gegen Qinlian Decoction by Network Pharmacology and Experimental Validation
Exploring Anti-Type 2 Diabetes Mellitus Mechanism of Gegen Qinlian Decoction by Network Pharmacology and Experimental Validation. Weiping Bao, et al. Dis Markers. 2022;2022:1927688. PMC9588339, F5

The key KEGG pathway: TNF signaling pathway. The red nodes represent overlapping targets between GGQL and T2DM.

Possible Homo sapiens genes, matched automatically to the figure's text: TRAF2, TRAF3, INS
Possible Mus musculus genes, matched automatically to the figure's text: Traf2, Traf3, Rip
